Kinetic measurements of one enzymatic reaction
Mus musculus: meprin A (EC 3.4.24.18).
  - forward direction; rate law Michaelis-Menten; pH 8.7; kcat 2.4 s^-1, kcat/Km(Arg-Pro-Hyp-Gly-Phe-Ser-Pro-Phe-Arg) 1.8e+04 M^-1 s^-1, concentration(unknown compound) 1.6e-08 M, Km(Arg-Pro-Hyp-Gly-Phe-Ser-Pro-Phe-Arg) 0.000134 M
Also curated for: Mus musculus EC 3.4.24.18 meprin A (PMID 1883833).

Reaction: H2O + Arg-Pro-Hyp-Gly-Phe-Ser-Pro-Phe-Arg <-> Ser-Pro-Phe-Arg + Arg-Pro-Hyp-Gly-Phe (SABIO-RK)
MetaNetX Reaction: MNXR172347